Text mining of the figure suggests these Homo sapiens genes: SAV1, MST1, WWC3, LATS1, LATS2, WBP2
Text mining of the figure suggests these Mus musculus genes: Sav1, Mst1, Lats1, Lats2, Wbp2

Caption: Regulation of the Hippo signalling pathway by WBP2. WBP2 interacts with LATS2 to inhibit the LATS2-mediated phosphorylation of YAP. WBP2 binds competitively with WWC3 to displace LATS1, hence limiting LATS1 activation. WBP2 translocates into the nucleus and interacts with YAP/TAZ to activate target gene transcription. Created with BioRender.com.
Paper: Reciprocal Regulation of Hippo and WBP2 Signalling—Implications in Cancer Therapy. Yvonne Xinyi Lim, et al. Cells. 2021 Nov;10(11):3130. PMC8625973, F6
Pathway figure: Reciprocal Regulation of Hippo and WBP2 Signalling—Implications in Cancer Therapy
